Complex: RB1-E2F1-DP1 transcriptional repressor complex
Organism: Mus musculus
Complex Portal accession: CPX-160
Also called: E2F1-DP1-Rb complex; DP1:E2F1:RB1; RB1-E2F1-TFDP1 transcriptional repressor complex
Assembly: Heterotrimer

Formation of this complex, by binding to Rb1 to the E2F1-DP1 transcription factor complex (CPX-159), negatively regulates the G1-S transition by blocking the transactivation domain of E2F1. RB1 dissociates from the complex following hyperphosphorylation by cyclin-dependent kinases.

Properties: The E2f1-Tfdp1 heterodimer has an intertwined structure consisting of an intermolecular coiled coil, an intermolecular beta- sandwich, five additional alpha-helices and a short two-stranded beta-sheet. The coiled coil (CC) is formed by a 35 residue helix from the E2f1 CC domain and a 48 residue helix from the Tfdp1 CC domain. The intermolecular beta-sandwich structure consists of two four-stranded beta-sheets that pack across a mixed hydrophobic core involving both E2f1 and Tfdp1 side chains. Each sheet has a pair of strands from E2f1 and a pair of strands from Tfdp1. A 32 strand-loop-helix motif of Rb1 binds to one side of the beta-sandwich and interacts with both E2f1 and Dp1.

Gene Ontology: Rb-E2F complex (GO:0035189); regulation of DNA-templated transcription (GO:0006355)

Components:
Rb1 (Retinoblastoma-associated protein, UniProt P13405), 1 copy
Tfdp1 (Transcription factor Dp-1, UniProt Q08639), 1 copy
E2f1 (Transcription factor E2F1, UniProt Q61501), 1 copy

Evidence: biological system reconstruction evidence based on orthology evidence used in manual assertion (ECO:0005544)